Receptor: TNFRSF8
Organism: Homo sapiens
Protein name: Tumor necrosis factor receptor superfamily member 8

Ligands in cell-cell communication lists:
1. TNFSF8 (Tumor necrosis factor ligand superfamily member 8): listed by Baccin 2019 (via LIANA), CellChatDB (via LIANA), CellChatDB v2, CellPhoneDB (via LIANA), CellPhoneDB v5, CellTalkDB, Cellinker (via LIANA), ConnectomeDB2025, EMBRACE (via LIANA), Guide to Pharmacology (via LIANA), HPMR (via LIANA), ICELLNET (via LIANA), ICELLNET v2, Kirouac 2010 (via LIANA), LIANA consensus, LRdb, NicheNet v1, NicheNet v2, OmniPath ligrecextra, Pavlicev 2017, Qiao 2014, Ramilowski 2015, connectomeDB2020, iTALK; CD30 signalling; secreted signaling; KEGG: hsa04060; Signaling by Tumor necrosis factor; ligand-receptor; Cytokine: TNF; plasma membrane ligand; literature supported; stimulation; PMID 11239407, 8391931, 11754357, 10768840
2. TNFSF12 (Tumor necrosis factor ligand superfamily member 12): listed by CellTalkDB, LIANA consensus, LRdb, NicheNet v2, OmniPath ligrecextra; PMID 32196115
3. Tumor necrosis factor (ligand) superfamily, member 8 (TNFSF8 / CD30L): listed by Kirouac 2010